UA reduction by empagliflozin
Empagliflozin Attenuates Hyperuricemia by Upregulation of ABCG2 via AMPK/AKT/CREB Signaling Pathway in Type 2 Diabetic Mice. Yun-hong Lu, et al. Int J Biol Sci. 2020;16(3):529-542. PMC6990905, F8

Proposed mechanism of UA reduction by empagliflozin. Empagliflozin treatment improved hyperuricemia by promoting UA excretion through up-regulating ABCG2 expression in diabetes with hyperuricemia. Furthermore, empagliflozin treatment promoted the phosphorylation of AMPK, AKT and CREB and further activated ABCG2 by facilitating CREB binding to the promoter of ABCG2 to induce transcription.

Candidate Homo sapiens genes, from OCR of the figure and alias matching: PRKAG2, PRKAA1, PRKAA2, PRKAB1, PRKAB2, PRKAG1, PRKAG3, AKT2, AKT3, AKT1, ATF2, CREB5, CREB3, CREB3L3, ATF1, CREB1, CREM, CREB3L2, CREB3L1, CREB3L4, ABCG2
